A pathway in Homo sapiens.


Also drawn, without a connecting line: DNAH6; HYDIN; RSPH4A; ARMC4 (ODAD2); CCDC103 (DNAAF19); CCDC114 (ODAD1); CCDC151 (ODAD3); C21orf59 (CFAP298); DNAAF1; CCDC39; CCDC65 (DRC2); DNAAF2; DNAAF3; CCDC40; DRC1; DNAAF5; DNAH11; GAS8 (DRC4); DNAI1; DNAI2; DNAL1; DNAAF4; LRRC6 (DNAAF11); DNAJB13; RSPH1; NME9; SPAG1; RSPH3; RSPH9; TTC25 (ODAD4); ZMYND10; PIH1D3 (DNAAF6); CCNO; MCIDAS; ADCY6; EFHC1; PKD1; ANKS3; FLCN; PKD2; ANKS6; GPR161; PKD1L1; PKHD1; CEP41; ICK (CILK1); CNGA1; INPP5E; RAB23; CNGB1; IQCB1; SDCCAG8; C2orf71 (PCARE); LCA5; SMO; C21orf2 (CFAP410); NEK1; USP9X; DCDC2; OCRL; PIK3R4; AK7; POMGNT1; KIF7; CEP104; DDX59; TBC1D32; GLI2; SUFU; GALNT11; XPNPEP3; GLI3; GLIS2; ZNF423; EVC; NPHP3; EVC2; NEK8; INVS; CRX; ZIC2; ALMS1; FAM161A; PLK4; ARL2BP; POC1B (POC1B-DUSP6); HYLS1; POC1A; CENPF; INTU; RAB28; CEP19; KIAA0556 (KATNIP); RP2; CEP78; KIZ; KIAA0586; NEK2; TAPT1; NME7; TOPORS; CEP120; CSPP1; TTLL5; C2CD3; OFD1; TUB; PIBF1; WDPCP; SCLT1; CEP83; TTBK2; CEP164; CC2D2A; AHI1; NPHP4; TCTN3; B9D1; RP1; TMEM17; RP1L1; TMEM67; B9D2; RPGRIP1; TMEM107; RPGRIP1L; TMEM138; CEP290; C5orf42 (CPLANE1); TMEM216; SPATA7; TMEM231; TCTN1; TMEM237; MKS1; TCTN2; NPHP1; BBS4; KIAA0753; CCDC28B; CFAP53; ATXN10; NEK9; CFAP52; TULP1; TCTEX1D2 (DYNLT2B); DYNC2H1; WDR60 (DYNC2I1); WDR34 (DYNC2I2); DYNC2LI1; IFT43; IFT140; WDR19; IFT122; TTC21B; WDR35; ARL6; BBS9; BBS5; TTC8; BBS1; BBS7; BBS2; BBIP1; C8orf37 (CFAP418); BBS10; LZTFL1; TRIM32; MKKS; BBS12; CLUAP1 (IFT38); IFT57; IFT172; IFT27; IFT80; TRAF3IP1 (IFT54); IFT52; IFT81; ARL13B; PDE6D; UNC119; ARL3; CCNQ; MAK

Members (184): GLI2, ADCY6, ANKS3, DCDC2, EFHC1, CFAP410, PCARE, CNGB1, CNGA1, CEP41, ANKS6, PKD1, PKD2, SMO, PIK3R4, OCRL, NEK1, LCA5, IQCB1, INPP5E, CILK1, GPR161, FLCN, USP9X, SDCCAG8, RAB23, PKHD1, PKD1L1, CEP104, GLI3, NEK8, SUFU, KIF7, CRX, NPHP3, INVS, EVC2, EVC, ZIC2, ALMS1, AK7, XPNPEP3, TBC1D32, POMGNT1, GLIS2, GALNT11, DDX59, ZNF423, TULP1, OFD1, KATNIP, INTU, PLK4, PIBF1, NME7, HYLS1, C2CD3, CEP78, NEK2, KIZ, FAM161A, CSPP1, CEP120, CEP19, CENPF, ARL2BP, CFAP52, NEK9, ATXN10, CC2D2A, WDPCP, TTLL5, TOPORS, CEP83, TUB, TAPT1, RP2, KIAA0586, RAB28, POC1A, POC1B-DUSP6, CEP164, TTBK2, SCLT1, CEP290, CFAP53, CCDC28B, KIAA0753, BBS4, TMEM237, TMEM231, TMEM216, TMEM138, TMEM107, TMEM67, TCTN2, TMEM17, TCTN1, SPATA7, RPGRIP1L, RPGRIP1, RP1L1, CPLANE1, TCTN3, RP1, NPHP4, NPHP1, MKS1, B9D2, B9D1, AHI1, RSPH1, DRC4, DNAAF11, NME9, MCIDAS, DNAL1, DNAAF4, ODAD3, DNAAF5, DNAI2, CCNO, DNAH6, DNAJB13, DNAAF6, CCDC40, HYDIN, DNAAF19, DNAH11, ODAD2, ZMYND10, ODAD4, DRC1, SPAG1, RSPH3, ODAD1, CCDC39, DRC2, RSPH4A, RSPH9, DNAAF1, CFAP298, DNAI1, DNAAF2, DNAAF3, UNC119, IFT172, ARL3, BBS2, TTC21B, CCNQ, WDR19, IFT27, BBS10, BBS12, MAK, ARL6, BBS7, BBIP1, IFT43, LZTFL1, IFT122, MKKS, WDR35, CFAP418, IFT54, IFT57, BBS1, BBS5, IFT81, TTC8, IFT80, BBS9, TRIM32, IFT38, PDE6D, IFT52, ARL13B, IFT140, DYNC2LI1, DYNC2I1, DYNC2I2, DYNC2H1, DYNLT2B

This is the pathway: Ciliopathies
Organism: Homo sapiens. WikiPathways WP4803.
Classified as: asphyxiating thoracic dystrophy; congenital heart disease; ciliopathy; juvenile myoclonic epilepsy; holoprosencephaly; polycystic kidney disease; nephronophthisis; medulloblastoma; infertility; Birt-Hogg-Dube syndrome; male infertility; Joubert syndrome; primary ciliary dyskinesia; disease pathway; lethal congenital contracture syndrome; cone-rod dystrophy; Carpenter syndrome; Senior-Loken syndrome; Bardet-Biedl syndrome; Meckel syndrome; Ellis-Van Creveld syndrome; Greig cephalopolysyndactyly syndrome; retinitis pigmentosa; Leber congenital amaurosis; sensorineural hearing loss; oculocerebrorenal syndrome; Pallister-Hall syndrome; orofaciodigital syndrome; hydrolethalus syndrome

The major structures of motile and non-motile cilia (top), the early steps of ciliogenesis (middle), and the links between ciliary trafficking and ciliopathies (bottom) from Reiter 2017.

Diagram labels: Motile cilium structure; Ciliopathy proteins: Motility apparatus; Disease groups: (1),(10); Central pair; Disease groups; (1) Cilia motility, respiratory, brain, heart, organ placement, sperm; Primary ciliary dyskinesia (PCD); (2) Multi-systemic (primary cilia), brain, kidney, skeleton, eyes; Bardet-Biedl syndrome (BBS); Carpenter syndrome (CRPT); Hydrolethalus syndrome (HLS); Joubert syndrome (JBTS); OMIM:309000 Lowe syndrome (OCRL); Oculocerebrorenal syndrome (OCRL); Meckel syndrome (MKS); Cytoplasm; MORM syndrome; OMIM:146510 Pallister-Hall syndrome (PHS); Senior-Loken syndrome (SLSN); Regulation of centrioles and transcription in multiciliated cells; (3) Brain; Holoprosencephaly (HPE); OMIM:254770 Juvenile myoclonic epilepsy (JME); Basal body; OMIM:155255 Medulloblastoma; (4) Eyes; Leber congenital amaurosis (LCA); Cone-rod dystrophy (CRD); Retinitis pigmentosa (RP); (5) Kidney; Nephronophthisis (NPHP); Non-motile cilium structure; Polycystic kidney disease (PKD); Disease groups: (2),(3),(4),(5),(6),(7),(8),(9),(10); (6) Nose; OMIM:107200 Anosmia, isolated congenital; (7) Organ placement, heart; Congenital heart disease (CHD); Situs inversus, heterotaxy; (8) Skeleton; OMIM:225500 Ellis-van Creveld syndrome (EVC); OMIM:175700 Grieg cephalopolysyndactyly syndrome; Jeune asphyxiating thoracic dystrophy (JATD); Orofaciodigital syndrome (OFD); Other: cytosol, Golgi, nucleus, etc.; Short-rib thoracic dysplasia (SRTD); Disease groups: (1),(2),(3),(4),(5),(6),(7),(8); Disease groups: (2),(3),(8); (9) Ears; Hearing loss; (10) Various; OMIM:135150 Birt-Hogg-Dube syndrome; Lethal congenital contracture syndrome (LCCS); Male infertility; Disease groups: (2),(5); Pituitary stalk interruption syndrome (PSIS); Transcription factor; Polycystic kidney disease and hepatic disease; Disease groups: (3),(4); Early ciliogenesis; Centriole or basal body; Mother centriole (basal body); Disease groups: (2),(4),(5),(8),(10); Basal body trafficking; Disease groups: (2); Disease groups: (1),(2),(4),(5),(8); Transition zone; Basal body docking; Centriolar satellites; Unclear or various localization; Disease groups: (2),(4),(5),(7),(8),(10); Ciliary trafficking; IFT dynein subunits; IFT dynein subunits Disease groups: (8); Disease groups: (8); IFT kinesin subunits No known associations with ciliopathies; IFT subcomplex A; Disease groups: (2),(4),(5),(8); IFT subcomplex A Disease groups: (2),(4),(5),(8); BBS proteins; BBSome (IFT-associated); Disease groups: (2),(4); BBSome regulators; BBSome (IFT-associated) Disease groups: (2),(4); IFT subcomplex B; Vesicular trafficking; BBSome regulators Disease groups: (2),(4),(5),(8); LIFT; IFT cilia regulators; Disease groups: (2),(4),(8); Golgi; IFT subcomplex B Disease groups: (2),(4),(5),(8); LIFT Disease groups: (2),(4); IFT cilia regulators Disease groups: (2),(4),(8)
References:
- Reiter JF et al. (2017) Genes and molecular pathways underpinning ciliopathies. Nat Rev Mol Cell Biol. PMID 28698599